Signal Response Sensitivity in the Yeast Mitogen-Activated Protein Kinase Cascade
Signal Response Sensitivity in the Yeast Mitogen-Activated Protein Kinase Cascade. Craig J. Thalhauser, et al. PLoS One. 2010;5(7):e11568. PMC2909145, Figure 1

. Cartoon representation of the canonical MAPK signaling pathway.

Automatic matches of the figure's words to Homo sapiens gene names (unchecked): MAPK3, MAP2K6, MAPK14, MAPK10, HAT1, MAP2K7, MAPK1, MAPK9, MAPK11, MAP2K4, MAPK8, MAPK13, MAP2K5, MAPK12, MAP2K3
